WNT/Beta-catenin signaling pathway
Molecular Pathogenesis of Hepatitis-B-virus-associated Hepatocellular Carcinoma. Neung Hwa Park, et al. Gut Liver. 2007 Dec;1(2):101-117. PMC2871634, F4

WNT/β-catenin signaling pathway. WNT signaling leads to a stabilization of β-catenin, the chief downstream effector of the WNT pathway. In the activated state WNT binds to its receptor, Frizzled, which ultimately leads to inactivation of GSK3β (glycogen synthase kinase 3β) via activation of the DSH (Disheveled). This leads to hypophosphorylation of β-catenin and its release from a complex with APC (adenomatosis polyposis coli) and AXIN, with ensuing nuclear translocation of β-catenin where it binds to the various target genes.

Candidate Homo sapiens genes, from OCR of the figure and alias matching: FRZB, GSK3B, FRAT1, APC, CTNNB1, CCND1
